Pathway figure: Molecular processes for M-phase control in eukaryotic cells
Paper: Quantitative Analysis of Cellular Metabolic Dissipative, Self-Organized Structures. Ildefonso Martínez de la Fuente. Int J Mol Sci. 2010;11(9):3540-3599. PMC2956111, Figure 2

Caption: Molecular processes for M-phase control in eukaryotic cells. (a) Cdc2 protein kinase monomers combine with cyclin subunits to form dimers. Subunits of kinase Cdc2 can be phosphorylated and desphosphorylated at an activatory threonine (Thr) residue or/and an inhibitory tyrosine (Tyr) residue. All cyclin subunits can be degraded by an ubiquitin pathway. (b) Active MPF stimulates its own production, which is positive feedback. (c) But active MPF also stimulates the destruction of cyclin, which is negative feedback. Reproduced with permission from the Company of Biologistd Ltd. [].
